Equation: an organic molecule + reduced [NADPH--hemoprotein reductase] + O2 = an alcohol + oxidized [NADPH--hemoprotein reductase] + H2O + H(+)
Left side:
- an organic molecule [R-H]: CHEBI:142491; formula HR, charge 0; SMILES *[H]
- reduced [NADPH--hemoprotein reductase]: GENERIC:11964; reactive part FMNH2 (CHEBI:57618)
- O2 [dioxygen]: CHEBI:15379; formula O2, charge 0; SMILES O=O
Right side:
- an alcohol [alcohol]: CHEBI:30879; formula HOR, charge 0; SMILES *O
- oxidized [NADPH--hemoprotein reductase]: GENERIC:11965; reactive part FMN (CHEBI:58210)
- H2O [water]: CHEBI:15377; formula H2O, charge 0; SMILES O
- H(+) [hydron]: CHEBI:15378; formula H, charge 1; SMILES [H+]
Reaction SMILES (left to right): *[H].CC1=C(C)C=C2C(=C1)NC1=C(NC(=O)NC1=O)N2C[C@H](O)[C@H](O)[C@H](O)COP(=O)([O-])[O-].O=O>>*O.CC1=C(C)C=C2C(=C1)/N=C1/C(=O)[N-]C(=O)N=C1N2C[C@H](O)[C@H](O)[C@H](O)COP(=O)([O-])[O-].[H]O[H].[H+]
Status: approved, chemically balanced.
General form of 7 reaction(s):
- an omega-methyl fatty acid + reduced [NADPH--hemoprotein reductase] + O2 = an omega-hydroxy fatty acid + oxidized [NADPH--hemoprotein reductase] + H2O + H(+) (RHEA:39023)
- an (omega-1)-ethyl fatty acid + reduced [NADPH--hemoprotein reductase] + O2 = an (omega-1)-hydroxy fatty acid + oxidized [NADPH--hemoprotein reductase] + H2O + H(+) (RHEA:44548)
- all-trans-retinoate + reduced [NADPH--hemoprotein reductase] + O2 = all-trans-4-hydroxyretinoate + oxidized [NADPH--hemoprotein reductase] + H2O + H(+) (RHEA:51984)
- N-geranyl-L-glutamate + reduced [NADPH--hemoprotein reductase] + O2 = N-(8'-hydroxygeranyl)-L-glutamate + oxidized [NADPH--hemoprotein reductase] + H2O + H(+) (RHEA:68160)
- 9-cis-retinoate + reduced [NADPH--hemoprotein reductase] + O2 = 9-cis-4-hydroxyretinoate + oxidized [NADPH--hemoprotein reductase] + H2O + H(+) (RHEA:75847)
- all-trans-13,14-dihydroretinoate + reduced [NADPH--hemoprotein reductase] + O2 = all-trans-4-hydroxy-13,14-dihydroretinoate + oxidized [NADPH--hemoprotein reductase] + H2O + H(+) (RHEA:75863)
- 2-hydroxymethyl-3-pentylphenol + reduced [NADPH--hemoprotein reductase] + O2 = (8S)-annullatin E + oxidized [NADPH--hemoprotein reductase] + H2O + H(+) (RHEA:76419)

Enzymes curated in Swiss-Prot (232 proteins, 64 organisms):
- Aspergillus kawachii (strain NBRC 4308) (White koji mold) (Aspergillus awamori var. kawachi): CYP505E5 (G7XMT1; experimental; PMID:36607403)
- Aspergillus niger: CYP505E5 (A0A100IM63; experimental; PMID:36607403)
- Aspergillus oryzae (strain 3.042) (Yellow koji mold): CYP505C3 (I7ZK32; experimental; PMID:36607403)
- Aspergillus terreus (strain NIH 2624 / FGSC A1156): CYP505E3 (Q0D1W9; experimental; PMID:32147902, PMID:36607403)
- Bacillus cereus (strain ATCC 14579 / DSM 31 / CCUG 7414 / JCM 2152 / NBRC 15305 / NCIMB 9373 / NCTC 2599 / NRRL B-3711): CYP102A5 (Q81BF4; experimental; PMID:17945181)
- Bacillus subtilis (strain 168): cypB (O08336; experimental; PMID:14741768, PMID:15122913); cypD (O08394; experimental; PMID:15122913, PMID:15375636)
- Exserohilum turcicum (strain 28A) (Northern leaf blight fungus) (Setosphaeria turcica): CYP505U2 (R0IGL9; experimental; PMID:36607403)
- Fusarium oxysporum (Fusarium vascular wilt): CYP505 (Q9Y8G7; experimental; PMID:11985584, PMID:8830036)
- Homo sapiens (Human): CYP2D7 (A0A087X1C5; experimental; PMID:15051713); CYP1A1 (P04798; physiological direction right-to-left; experimental; PMID:12865317, PMID:15041462, PMID:15805301, PMID:18577768); CYP1A2 (P05177; physiological direction left-to-right; experimental; PMID:11555828, PMID:12865317, PMID:9435160); CYP2E1 (P05181; physiological direction left-to-right; experimental; PMID:10553002, PMID:18577768); CYP3A4 (P08684; physiological direction left-to-right; experimental; PMID:11555828, PMID:12865317, PMID:2732228, PMID:9435160); CYP2C8 (P10632; physiological direction left-to-right; experimental; PMID:11093772, PMID:14559847); CYP2C9 (P11712; physiological direction left-to-right; experimental; PMID:12865317, PMID:21576599, PMID:9435160, PMID:9866708); CYP4B1 (P13584; by similarity); CYP3A5 (P20815; physiological direction left-to-right; experimental; PMID:11093772, PMID:12865317, PMID:2732228); CYP2A7 (P20853; physiological direction left-to-right; experimental; PMID:38792050); CYP3A7 (P24462; physiological direction left-to-right; experimental; PMID:11093772, PMID:12865317, PMID:14559847); CYP2F1 (P24903; physiological direction left-to-right; experimental; PMID:10383923, PMID:1974816, PMID:28599267, PMID:8558432); CYP2C18 (P33260; physiological direction left-to-right; experimental; PMID:11093772); CYP2C19 (P33261; physiological direction left-to-right; experimental; PMID:18577768); CYP4F2 (P78329; physiological direction left-to-right; experimental; PMID:10660572, PMID:11997390, PMID:24138531, PMID:8026587); CYP4F8 (P98187; physiological direction left-to-right; experimental; PMID:10791960, PMID:15789615); CYP4A11 (Q02928; physiological direction left-to-right; experimental; PMID:10553002, PMID:10660572, PMID:15611369, PMID:1739747, PMID:7679927, PMID:8914854); CYP4F3 (Q08477; physiological direction right-to-left; experimental; PMID:11461919, PMID:16820285, PMID:8486631); CYP1B1 (Q16678; physiological direction left-to-right; experimental; PMID:10426814, PMID:22888116); CYP2A13 (Q16696); CYP26C1 (Q6V0L0; physiological direction left-to-right; experimental; PMID:14532297); CYP4Z1 (Q86W10; physiological direction left-to-right; experimental; PMID:19090726, PMID:29018033); CYP3A43 (Q9HB55; experimental; PMID:11160876); CYP4F11 (Q9HBI6; physiological direction left-to-right; experimental; PMID:15364545, PMID:18065749, PMID:19932081, PMID:24138531, PMID:37373382); CYP4F12 (Q9HCS2; physiological direction left-to-right; experimental; PMID:11162607)
- Hypocrea virens (strain Gv29-8 / FGSC 10586) (Gliocladium virens) (Trichoderma virens): CYP505P1 (G9MLG2; experimental; PMID:36607403)
- Mus musculus (Mouse): Cyp4a12b (A2A974; physiological direction left-to-right; experimental; PMID:17112342); Cyp26c1 (B2RXA7; physiological direction left-to-right; curator inference; PMID:12915310, PMID:15911617); Cyp3a25 (O09158); Cyp2j5 (O54749); Cyp2j6 (O54750); Cyp2b19 (O55071); Cyp1a1 (P00184; physiological direction right-to-left; by similarity); Cyp1a2 (P00186; physiological direction left-to-right; by similarity); Cyp2d9 (P11714); Cyp2b9 (P12790); Cyp2b10 (P12791); Cyp2a4 (P15392); Cyp2a5 (P20852); Cyp2d10 (P24456); Cyp2d11 (P24457); Cyp2a12 (P56593); Cyp2c37 (P56654; physiological direction left-to-right; experimental; PMID:9721182); Cyp2c38 (P56655; physiological direction left-to-right; experimental; PMID:9721182); Cyp2c39 (P56656; physiological direction left-to-right; experimental; PMID:9721182); Cyp2e1 (Q05421; physiological direction left-to-right; by similarity); Cyp1b1 (Q64429; physiological direction left-to-right; experimental; PMID:23821647); Cyp2c29 (Q64458; physiological direction left-to-right; experimental; PMID:9721182); Cyp3a11 (Q64459); Cyp4b1 (Q64462; physiological direction left-to-right; experimental; PMID:7639529); Cyp3a13 (Q64464); Cyp3a16 (Q64481); Cyp2c54 (Q6XVG2; experimental; PMID:15102943); Cyp2d26 (Q8CIM7); Cyp4a12a (Q91WL5; physiological direction left-to-right); Cyp2c50 (Q91X77; experimental; PMID:15102943); Cyp2c55 (Q9D816; experimental; PMID:15102943); Cyp3a41a (Q9JMA7)
- Oidiodendron maius (strain Zn): CYP505AG1 (A0A0C3HJL3; experimental; PMID:36607403)
- Oryctolagus cuniculus (Rabbit): CYP2B4 (P00178); CYP2C5 (P00179); CYP2C1 (P00180); CYP2C2 (P00181); CYP2C3 (P00182); CYP1A2 (P00187; physiological direction left-to-right; by similarity); CYP1A1 (P05176; physiological direction right-to-left; by similarity); CYP2E1 (P08682; physiological direction left-to-right; by similarity); CYP4A4 (P10611); CYP2C4 (P11371); CYP2C15 (P11372); CYP3A6 (P11707); CYP2B5 (P12789); CYP2C16 (P15123); CYP4B1 (P15128; physiological direction left-to-right; experimental; PMID:28167536, PMID:31801692, PMID:9675139); CYP2C14 (P17666); CYP2G1 (P24461); CYP2J1 (P52786); CYP2A10 (Q05555); CYP2A11 (Q05556); CYP2C30 (Q29510)
- Papio sp. (Baboon): CYP2A7 (P80055; physiological direction left-to-right; experimental; PMID:1541278); (P80056)
- Penicillium camemberti (strain FM 013): CYP505E4 (A0A0G4P2K0; experimental; PMID:36607403)
- Penicillium expansum (Blue mold rot fungus): CYP505E4 (A0A0A2J1Z6; experimental; PMID:36607403)
- Penicillium freii: CYP505E4 (A0A101MN42; experimental; PMID:36607403)
- Phanerodontia chrysosporium (White-rot fungus) (Sporotrichum pruinosum): CYP505D6 (G5EJN7; experimental; PMID:30171007)
- Priestia megaterium (strain ATCC 14581 / DSM 32 / CCUG 1817 / JCM 2506 / NBRC 15308 / NCIMB 9376 / NCTC 10342 / NRRL B-14308 / VKM B-512 / Ford 19) (Bacillus megaterium): cyp102A1 (P14779; experimental; PMID:11695889, PMID:11695892, PMID:14653735, PMID:16403573, PMID:16566047, PMID:17077084, PMID:1727637, PMID:17868686, PMID:18004886, PMID:18020460, PMID:18298086, PMID:18619466, PMID:18721129, PMID:19492389, PMID:20180779, PMID:21110374, PMID:21875028, PMID:3106359, PMID:7578081)
- Rattus norvegicus (Rat): Cyp2b1 (P00176); Cyp1a1 (P00185; physiological direction right-to-left; by similarity); Cyp2b2 (P04167); Cyp1a2 (P04799; physiological direction left-to-right; by similarity); Cyp3a1 (P04800); Cyp2c6 (P05178); Cyp2c7 (P05179); Cyp2e1 (P05182; physiological direction left-to-right; by similarity); Cyp3a2 (P05183); Cyp2c11 (P08683; physiological direction left-to-right; experimental; PMID:10491410, PMID:2434473); Cyp2g1 (P10610); Cyp2d1 (P10633); Cyp2d26 (P10634); Cyp2c12 (P11510); Cyp2a1 (P11711); Cyp2d3 (P12938); Cyp2d10 (P12939); Cyp2b3 (P13107); Cyp4b1 (P15129; experimental; PMID:2229008); Cyp2a2 (P15149); Cyp2a3 (P20812); Cyp2c13 (P20814); Cyp4a12 (P24464; physiological direction left-to-right; experimental; PMID:10620324, PMID:10869363, PMID:15618658); Cyp2b12 (P33272); Cyp2c55 (P33273); Cyp3a9 (P51538); Cyp2j3 (P51590); Cyp4f5 (P51870); Cyp4f6 (P51871); Cyp3a18 (Q64581); Cyp2b15 (Q64583); Cyp1b1 (Q64678; physiological direction left-to-right; experimental; PMID:23821647); Cyp2d4 (Q64680); CYP2J4 (Q9QXF7; physiological direction left-to-right; experimental; PMID:9143331)
- Alternaria alternata (Alternaria rot fungus) (Torula alternata): ALT2 (A0A3G9HRC2; by similarity)
- Arabidopsis thaliana (Mouse-ear cress): CYP86A2 (O23066); CYP86A8 (O80823); CYP86A7 (Q9CAD6); CYP86A4 (Q9LMM1)
- Aspergillus niger (strain ATCC MYA-4892 / CBS 513.88 / FGSC A1513): CYP505E1 (A2QLV1; by sequence model)
- Aspergillus oryzae (strain ATCC 42149 / RIB 40) (Yellow koji mold): CYP505A3 (Q2UNA2; by similarity)
- Balaenoptera acutorostrata (Common minke whale) (Balaena rostrata): CYP1A2 (Q3LFT9; physiological direction left-to-right; by similarity); CYP1A1 (Q3LFU0; physiological direction right-to-left; by similarity)
- Blaberus discoidalis (Tropical cockroach): CYP4C1 (P29981)
- Blattella germanica (German cockroach) (Blatta germanica): CYP4C21 (Q964T1)
- Bos taurus (Bovine): CYP2E1 (O18963; physiological direction left-to-right; by similarity); (P22779); CYP3A28 (P79102); CYP2D14 (Q01361)
- Callithrix jacchus (White-tufted-ear marmoset) (Simia Jacchus): CYP2D19 (O18992); CYP3A21 (O18993); CYP1A2 (O77810; physiological direction left-to-right; by similarity)
- Canis lupus familiaris (Dog) (Canis familiaris): CYP2C41 (O62671); CYP2B11 (P24460); CYP3A12 (P24463); CYP1A1 (P56590; physiological direction right-to-left; by similarity); CYP1A2 (P56592; physiological direction left-to-right; by similarity); CYP2C21 (P56594); CYP2D15 (Q29473); CYP2E1 (Q9MZY0; physiological direction left-to-right; by similarity)
- Capra aegagrus (Wild goat) (Capra hircus aegagrus): CYP3A19 (P79152); CYP2C31 (Q29478)
- Capra hircus (Goat): CYP2F3 (O18809)
- Cavia porcellus (Guinea pig): (P34033); CYP1A1 (Q06367; physiological direction right-to-left; by similarity); CYP1A2 (Q64391; physiological direction left-to-right; by similarity); CYP2D16 (Q64403); CYP3A15 (Q64406); CYP3A17 (Q64409); CYP3A14 (Q64417)
- Chaetodon capistratus (Four-eye butterflyfish): cyp1a1 (Q92039)
- Chelon auratus (Golden grey mullet) (Liza aurata): cyp1a1 (O42231)
- Chelon saliens (Leaping mullet) (Liza saliens): cyp1a1 (Q9W683)
- Dicentrarchus labrax (European seabass) (Morone labrax): cyp1a1 (P79716)
- Felis catus (Cat) (Felis silvestris catus): CYP1A2 (Q5KQT6; physiological direction left-to-right; by similarity); CYP1A1 (Q5KQT7; physiological direction right-to-left; by similarity)
- Fundulus heteroclitus (Killifish) (Mummichog): cyp3a56 (Q8AXY5); cyp3a30 (Q9PVE8)
- Gallus gallus (Chicken): CYP2H1 (P05180); CYP2H2 (P20678); CYP1A4 (P79760); CYP1A5 (P79761); CYP1A2 (Q01741)
- Gibberella moniliformis (strain M3125 / FGSC 7600) (Maize ear and stalk rot fungus) (Fusarium verticillioides): FUM6 (Q9HGE0; by similarity)
- Gorilla gorilla gorilla (Western lowland gorilla): CYP2F5 (Q8WNE1)
- Helicoverpa armigera (Cotton bollworm) (Heliothis armigera): CYP6B7 (O61387); CYP6B2 (Q27664); CYP6B6 (Q95031)
- Limanda limanda (Common dab) (Pleuronectes limanda): cyp1a1 (O42430)
- Macaca fascicularis (Crab-eating macaque) (Cynomolgus monkey): CYP1A2 (O77809; physiological direction left-to-right; by similarity); CYP2C20 (P33262); CYP2E1 (P33266; physiological direction left-to-right; by similarity); CYP3A8 (P33268); CYP1A1 (P33616; physiological direction right-to-left; by similarity); CYP2D17 (Q29488)
- Macaca fuscata fuscata (Japanese macaque): CYP1A2 (Q4H4C3; physiological direction left-to-right; by similarity)
- Macaca mulatta (Rhesus macaque): CYP2E1 (Q6GUQ4; physiological direction left-to-right; by similarity); CYP1A1 (Q6GUR1; physiological direction right-to-left; by similarity)
- Mesocricetus auratus (Golden hamster): CYP3A31 (O70537); CYP1A2 (P24453; physiological direction left-to-right; by similarity); CYP2A8 (P24454); CYP2A9 (P24455); CYP2C26 (P33263); CYP2C27 (P33264); CYP2C28 (P33265); CYP2E1 (P51581; physiological direction left-to-right; by similarity); CYP1A1 (Q00557; physiological direction right-to-left; by similarity); CYP2C25 (Q08078)
- Microgadus tomcod (Atlantic tomcod): cyp1a1 (Q92148)
- Musca domestica (House fly): CYP6A1 (P13527)
- Oncorhynchus mykiss (Rainbow trout) (Salmo gairdneri): cyp3a27 (O42563); cyp2k4 (O93297); cyp2k3 (O93299); cyp2m1 (Q92088); cyp2k1 (Q92090); cyp1a3 (Q92109); cyp1a1 (Q92110)
- Opsanus tau (Oyster toadfish) (Gadus tau): cyp1a1 (Q92095)
- Oryzias latipes (Japanese rice fish) (Japanese killifish): cyp1a1 (Q6JZS3); cyp3a40 (Q98T91)
- Ovis aries (Sheep): CYP1A1 (P56591; physiological direction right-to-left; by similarity); CYP3A24 (Q29496)
- Pagrus major (Red seabream) (Chrysophrys major): cyp1a1 (P98181)
- Panulirus argus (Caribbean spiny lobster) (Palinurus argus): CYP2L1 (Q27712)
- Papilio glaucus (Eastern tiger swallowtail butterfly) (Pterourus glaucus): CYP6B4 (Q27902); CYP6B5 (Q95036)
- Papilio polyxenes (Black swallowtail butterfly): CYP6B1 (Q04552); CYP6B3 (Q27756)
- Platichthys flesus (European flounder) (Pleuronectes flesus): cyp1a1 (Q9YH64)
- Pleuronectes platessa (European plaice): cyp1a1 (Q92100)
- Pongo abelii (Sumatran orangutan) (Pongo pygmaeus abelii): CYP1A2 (Q5RBQ1; physiological direction left-to-right; by similarity)
- Sparus aurata (Gilthead sea bream): cyp1a1 (O42457)
- Stenotomus chrysops (Scup) (Sparus chrysops): cyp1a1 (Q92116)
- Sus scrofa (Pig): CYP2E1 (P79383; physiological direction left-to-right; by similarity); CYP3A29 (P79401); CYP2C42 (P79402)

Literature: PMID:5132997, PMID:13426111, PMID:434823, PMID:187601, PMID:3415241

Enzyme classification: EC 1.14.14.1, unspecific monooxygenase
Gene Ontology function: GO:0016712 oxidoreductase activity, acting on paired donors, with incorporation or reduction of molecular oxygen, reduced flavin or flavoprotein as one donor, and incorporation of one atom of oxygen
Cross-references: MetaCyc UNSPECIFIC-MONOOXYGENASE-RXN; KEGG R04122
Rhea entry RHEA:17149.
